Organisms with evidence: Synechococcus elongatus PCC 7942 = FACHB-805, Escherichia coli str. K-12 substr. MG1655, Homo sapiens, Trypanosoma brucei, Trichomonas vaginalis, Advenella mimigardefordensis DPN7, Mycobacterium tuberculosis H37Rv, Arabidopsis thaliana, Saccharomyces cerevisiae, Helicobacter pylori 26695, Ascaris suum, Methylorubrum extorquens AM1, Medicago sativa, Sus scrofa, Mytilus trossulus, Triticum aestivum, Daucus carota, Acetobacter aceti, Haloarcula marismortui, Aspergillus terreus, Salmonella enterica subsp. enterica serovar Typhimurium
Source: MetaCyc
The source copy stores no step order; order and directions below are inferred from shared metabolites.

Reaction steps:
1. 2-oxoglutarate + coenzyme A + NAD+ => succinyl-CoA + CO2 + NADH (EC 1.2.1.105)
   enzyme: dihydrolipoamide dehydrogenase [Synechococcus elongatus], encoded by pdhD (Q31NZ1)
   enzyme: 2-oxoglutarate dehydrogenase [Escherichia coli], encoded by lpd (b0116) + sucA (b0726); cofactors: thiamine diphosphate, FAD, Mg2+; located in inner membrane (sensu Gram-negative Bacteria), cytosol
   enzyme: 2-ketoglutarate dehydrogenase system [Homo sapiens], encoded by DLD (P09622) + DLST (P36957) + OGDH (Q02218); located in mitochondrial lumen
   enzyme: 2-oxoglutarate dehydrogenase complex [Escherichia coli], encoded by sucB
2. succinyl-CoA + GDP + phosphate <=> succinate + GTP + coenzyme A (EC 6.2.1.4)
   enzyme: succinate-CoA ligase [Homo sapiens], encoded by SUCLG2 (Q96I99) + SUCLG1 (P53597)
3. succinyl-CoA + ADP + phosphate <=> succinate + coenzyme A + ATP (EC 6.2.1.5)
   enzyme: succinyl-CoA synthetase [Trypanosoma brucei], encoded by Tb927.3.2230 (Q582T6) + Tb10.6k15.3250 (Q38AM2)
   enzyme: succinyl-CoA ligase [Homo sapiens], encoded by SUCLA2 (Q9P2R7) + SUCLG1 (P53597)
   enzyme: succinate-CoA ligase, gene not recorded
   enzyme: succinyl-CoA synthetase, gene not recorded
   enzyme: succinyl-CoA synthetase [Trichomonas vaginalis], encoded by α-SCS2 (P53400) + β-SCS (Q03184); cofactors: Mg2+
   enzyme: succinyl-CoA synthetase [Escherichia coli], encoded by sucD (b0729) + sucC (b0728); cofactors: Mg2+; activated by ADP; located in cytosol
   enzyme: succinyl-CoA synthetase, gene not recorded; cofactors: Mg2+
   enzyme: succinyl-CoA synthetase (ADP-forming) [Advenella mimigardefordensis DPN7], encoded by sucD (B3TZD9) + sucC (B3TZD8); cofactors: Mn2+
   enzyme: Succinyl-CoA ligase [Mycobacterium tuberculosis], encoded by sucD (Rv0952) + sucC (Rv0951)
   follows step 1
4. a ubiquinone [out] + succinate => an ubiquinol [out] + fumarate (EC 1.3.5.1)
   enzyme: succinate dehydrogenase [Arabidopsis thaliana], encoded by SDH1 (At5g66760) + SDH2 (At5g40650) + SDH3-1 (At5g09600) + SDH4 (At2g46505) + SDH5 (At1g47420) + SDH6 (At1g08480) + SDH7-2 (At3g47833) + SDH8 (At2g46390); activated by an ubiquinol, ATP; inhibited by thenoyl trifluoro acetone, oxaloacetate
   enzyme: succinate:quinone oxidoreductase [Escherichia coli], encoded by sdhD (b0722) + sdhC (b0721) + sdhB (b0724) + sdhA (b0723); cofactors: a [2Fe-2S] iron-sulfur cluster, a [3Fe-4S] iron-sulfur cluster, a [4Fe-4S] iron-sulfur cluster, protoheme; inhibited by malonate (competitive), carboxin, a 2-alkyl-dinitrophenol derivative (competitive), menaquinone-1 (competitive), pentachlorophenol (competitive); located in inner membrane (sensu Gram-negative Bacteria)
   enzyme: succinate dehydrogenase (ubiquinone) [Saccharomyces cerevisiae], encoded by SDH4 (YDR178W) + SDH3 (YKL141W) + SDH1 (YKL148C) + SDH2 (YLL041C)
   enzyme: succinate dehydrogenase, gene not recorded (protein succinate dehydrogenase subunit); inhibited by oxaloacetate (competitive), methylsuccinate (competitive), malonate (competitive), hydrogencarbonate (competitive), chlorosuccinate (competitive), glycolate (competitive), maleate (competitive), formate (competitive), acetoacetate (competitive), glyoxylate (competitive)
   enzyme: succinate-ubiquinone reductase [Homo sapiens], encoded by SDHB (P21912) + SDHA (P31040) + SDHD (O14521) + SDHC (Q99643)
   follows step 2
5. fumarate + H2O <=> (S)-malate (EC 4.2.1.2)
   enzyme: fumarase [Helicobacter pylori], encoded by fumC (HP_1325)
   enzyme: fumarase B [Escherichia coli], encoded by fumB (b4122); inhibited by superoxide
   enzyme: fumarase [Escherichia coli], encoded by fumD (b1675), fumE (b2929); located in cytosol
   enzyme: fumarase, gene not recorded
   enzyme: fumarase [Arabidopsis thaliana], encoded by FUM2 (At5g50950); located in cytosol
   enzyme: fumarase [Ascaris suum], encoded by AY296131 (Q7Z1D9); inhibited by NAD+ (competitive), meso-tartrate (competitive), ATP (competitive)
   enzyme: fumarate hydratase [Homo sapiens], encoded by FH (P07954)
   enzyme: fumarase C [Escherichia coli], encoded by fumC (b1611); inhibited by citrate (competitive), tungstate (competitive); located in cytosol
   enzyme: fumarate hydratase, gene not recorded
   enzyme: fumarase A [Escherichia coli], encoded by fumA (b1612); cofactors: a [4Fe-4S] iron-sulfur cluster; inhibited by superoxide, 2-hydroxy-3-nitropropionate, Ag+, Cd2+, Zn2+, Hg2+
   enzyme: fumarase [Mycobacterium tuberculosis], encoded by fumC (Rv1098c)
6. (S)-malate + NAD+ <=> oxaloacetate + NADH + H+ (EC 1.1.1.37)
   enzyme: malate dehydrogenase [Arabidopsis thaliana], encoded by AT5G09660 (At5g09660), AT1G53240 (At1g53240), AT2G22780 (At2g22780)
   enzyme: malate dehydrogenase (NAD-linked) [Methylobacterium extorquens], encoded by mdh (MexAM1_META1p1537)
   enzyme: malate dehydrogenase (NAD) [Arabidopsis thaliana], encoded by At3G47520 (At3g47520); located in chloroplast
   enzyme: malate dehydrogenase (NAD) [Medicago sativa], encoded by cMDH (O48905); located in cytosol
   enzyme: malate dehydrogenase [Sus scrofa], encoded by MDH1 (P11708)
   enzyme: malate dehydrogenase [Mytilus trossulus], encoded by cmdh (Q3S893)
   enzyme: malate dehydrogenase [Mycobacterium tuberculosis], encoded by mdh (Rv1240)
   enzyme: malate dehydrogenase [Homo sapiens], encoded by MDH1 (P40925)
   enzyme: malate dehydrogenase (NAD), gene not recorded
   enzyme: malate dehydrogenase [Triticum aestivum], encoded by cyMDH (A3KLL4); located in cytosol
   enzyme: malate dehydrogenase [Escherichia coli], encoded by mdh (b3236); located in membrane, cytosol
   enzyme: malate dehydrogenase, gene not recorded
   enzyme: malate dehydrogenase [Homo sapiens], encoded by MDH2 (P40926); located in mitochondrial lumen
7. acetyl-CoA + H2O + oxaloacetate => citrate + coenzyme A + H+ (EC 2.3.3.3, 2.3.3.16, 2.3.3.1)
   enzyme: citrate synthase [Escherichia coli], encoded by gltA (b0720); activated by acetyl-CoA (allosteric), K+, ADP-D-ribose; inhibited by 2-oxoglutarate (allosteric), adenosine 3'-monophosphate (competitive), carboxymethyl-CoA, NADH (allosteric), propanoyl-CoA; located in cytosol
   enzyme: citrate synthase, gene not recorded
   enzyme: citrate synthase [Mycobacterium tuberculosis], encoded by gltA2 (Rv0896)
   enzyme: citrate synthase [Daucus carota], encoded by CS (O80433); located in mitochondrion
   enzyme: citrate synthase [Acetobacter aceti], encoded by aarA (P20901)
   enzyme: citrate synthase [Saccharomyces cerevisiae], encoded by CIT3 (YPR001W)
   enzyme: citrate synthase [Helicobacter pylori], encoded by gltA (HP_0026)
   enzyme: citrate synthase [Escherichia coli], encoded by prpC (b0333); located in cytosol
   enzyme: citrate synthase [Haloarcula marismortui], encoded by citZ (Q5UZI9)
   enzyme: citrate synthase [Homo sapiens], encoded by CS (O75390)
   enzyme: citrate synthase [Arabidopsis thaliana], encoded by CSY4 (At2g44350); located in mitochondrion
8. citrate <=> cis-aconitate + H2O (EC 4.2.1.3)
   enzyme: citrate dehydratase [Homo sapiens], encoded by ACO2 (Q99798); located in mitochondrial lumen
   enzyme: aconitase [Aspergillus terreus], encoded by Aco (O74699); located in mitochondrial lumen
   enzyme: aconitate hydratase [Salmonella enterica], encoded by acnB (STM0158), acnA (STM1712)
   enzyme: citrate hydro-lyase [Escherichia coli], encoded by acnB (b0118); cofactors: a [4Fe-4S] iron-sulfur cluster; located in cytosol
   enzyme: citrate hydro-lyase (cis-aconitate-forming), gene not recorded (protein aconitase)
   enzyme: Cytoplasmic aconitate hydratase [Homo sapiens], encoded by ACO1 (P21399); located in cytosol
   enzyme: aconitase [Arabidopsis thaliana], encoded by ACO1 (At4g35830)
   enzyme: citrate hydro-lyase (cis-aconitate-forming) [Mycobacterium tuberculosis], encoded by acn (Rv1475c)
   enzyme: aconitate hydratase [Saccharomyces cerevisiae], encoded by ACO1 (YLR304C)
   enzyme: citrate hydro-lyase (cis-aconitate-forming) [Escherichia coli], encoded by acnA (b1276); cofactors: a [4Fe-4S] iron-sulfur cluster; located in cytosol
9. cis-aconitate + H2O <=> D-threo-isocitrate (EC 4.2.1.3)
   enzyme: D-threo-isocitrate hydro-lyase (cis-aconitate-forming) [Mycobacterium tuberculosis], encoded by acn (Rv1475c)
   enzyme: D-threo-isocitrate hydro-lyase (cis-aconitate-forming) [Escherichia coli], encoded by acnA (b1276); cofactors: a [4Fe-4S] iron-sulfur cluster; located in cytosol
   enzyme: aconitate hydratase [Saccharomyces cerevisiae], encoded by ACO1 (YLR304C)
   enzyme: D-threo-isocitrate hydro-lyase [Escherichia coli], encoded by acnB (b0118); cofactors: a [4Fe-4S] iron-sulfur cluster; located in cytosol
   enzyme: aconitase [Arabidopsis thaliana], encoded by ACO1 (At4g35830)
   enzyme: aconitate hydratase [Homo sapiens], encoded by ACO1 (P21399); located in cytosol
   enzyme: D-threo-isocitrate hydro-lyase (cis-aconitate-forming), gene not recorded (protein aconitase)
   enzyme: aconitate hydratase [Homo sapiens], encoded by ACO2 (Q99798); located in mitochondrial lumen
10. D-threo-isocitrate + NAD+ => 2-oxoglutarate + CO2 + NADH (EC 1.1.1.286, 1.1.1.41)
   enzyme: NAD+-dependent isocitrate dehydrogenase [Arabidopsis thaliana], encoded by IDH-V (At5g03290) + IDH-II (At2g17130)
   enzyme: isocitrate dehydrogenase [Homo sapiens], encoded by IDH3G (P51553) + IDH3B (O43837) + IDH3A (P50213); located in mitochondrion
   enzyme: isocitrate dehydrogenase [Saccharomyces cerevisiae], encoded by IDH1 (YNL037C) + IDH2 (YOR136W)

Genes (72): pdhD, lpd, sucA, DLD, DLST, OGDH, sucB, SUCLG2, SUCLG1, Tb927.3.2230, Tb10.6k15.3250, SUCLA2, α-SCS2, β-SCS, sucD, sucC, SDH1, SDH2, SDH3-1, SDH4, SDH5, SDH6, SDH7-2, SDH8, sdhD, sdhC, sdhB, sdhA, SDH3, SDHB, SDHA, SDHD, SDHC, fumC, fumB, fumD, FUM2, AY296131, FH, fumE, fumA, AT5G09660, mdh, At3G47520, cMDH, MDH1, cmdh, AT1G53240, cyMDH, AT2G22780, MDH2, gltA, gltA2, CS, aarA, CIT3, prpC, citZ, CSY4, ACO2, Aco, acnB, ACO1, acn, acnA, IDH-V, IDH-II, IDH3G, IDH3B, IDH3A, IDH1, IDH2

This is the pathway TCA cycle III (animals)

Identifier: PWY66-398
Synonyms: tricarboxylic acid cycle; citric acid cycle; Szent-Gyorgyi-Krebs cycle; Krebs cycle
Pathway class: TCA cycle
Expected taxonomic range: Metazoa
Key reactions: succinate-CoA ligase (GDP-forming); NAD+-dependent isocitrate dehydrogenase
